Organism: Saccharomyces cerevisiae
Category: Metabolite Pathway / Metabolic

Summary:
Porphyrins are organic compounds. Many porphyrins are involved in oxygen transportation. Porphyrin ring biosynthesis begins in the mitochondria and involves glycine and succinyl-CoA condensation by δ-aminolevulinic acid synthase (ALAS) to produce δ-aminolevulinic acid (ALA), also known as 5-aminolevulinic acid. ALA is then transported to the cytosol where it becomes dimerized by ALA dehydratase (also known as porphobilinogen synthase) to produce porphobilinogen. The pathway continues with the condensation of 4 molecules of porphobilinogen catalyzed by porphobilinogen deaminase (PBG deaminase, also called hydroxymethylbilane synthase or uroporphyrinogen I synthase) to produce hydroxymethylbilane. Hydroxymethylbilane may then be converted to uroporphyrinogen III, a heme intermediate, or it may be non-enzymatically cyclized to uroporphyrinogen I. In the cytosol, uroporphyrinogen I and III substituents become decarboxylated to become coproporphyrinogens. Coproporphyrinogen III is an important intermediate in the synthesis of heme. In the inner mitochondria, coproporphyrinogen III undergoes decarboxylation of 2 propionate residues producing protoporphyrinogen IX. Protoporphyrinogen IX oxidase converts protoporphyrinogen IX to protoporphyrin IX. The final reaction of heme synthesis is ferrochelatase catalyzing the insertion of iron into the ring, producing heme b. Heme is broken down when heme oxygenase opens the heme ring. This oxidation produces linear tetrapyrrole biliverdin, ferric iron (Fe3+), and carbon monoxide (CO). Biliverdin reductase then produces bilirubin.

Reactions:
1. 2 Water + 4 Fe3+ => 4 Fe2+ + 4 Hydrogen + Oxygen; EC 1.16.3.1; in Mitochondrion
2. Glycine + Succinyl-CoA => 5-Aminolevulinic acid + Carbon dioxide; EC 2.3.1.37; in Cytosol
3. 5-Aminolevulinic acid => Porphobilinogen + 2 Water; EC 4.2.1.24; in Cytosol
4. 4 Porphobilinogen + Water => 4 Ammonia + Hydroxymethylbilane; EC 2.5.1.61; in Cytosol
5. Hydroxymethylbilane => Uroporphyrinogen III + Water; EC 4.2.1.75; in Cytosol
6. Uroporphyrinogen III => 4 Carbon dioxide + Coproporphyrinogen III; EC 4.1.1.37; in Cytosol
7. Transport: Coproporphyrinogen III [Cytosol] => Coproporphyrinogen III [Mitochondrion]
8. Coproporphyrinogen III + 2 Hydrogen + Oxygen => 2 Carbon dioxide + 2 Water + Protoporphyrinogen IX; EC 1.3.3.3; in Mitochondrion
9. 3 Oxygen + Protoporphyrinogen IX => Protoporphyrin IX + 3 Hydrogen peroxide; catalysed by Protoporphyrinogen oxidase (HEM14); EC 1.3.3.4
10. Transport: Protoporphyrin IX [Mitochondrial Matrix] => Protoporphyrin IX [Mitochondrial Outer Membrane]
11. Transport: Protoporphyrin IX [Mitochondrial Inner Membrane] => Protoporphyrin IX [Mitochondrial Matrix]
12. Fe2+ + Protoporphyrin IX => 2 Hydrogen + Heme; EC 4.99.1.1; in Cytosol
13. Transport: Heme [Mitochondrial Matrix] => Heme [Cytosol]
14. Farnesyl pyrophosphate + Heme => Heme O; EC 2.5.1.-; in Cytosol
15. Heme O => Heme A; in Mitochondrion
16. 3 Oxygen + 3 AH2 + Heme => 3 A + Fe2+ + Biliverdin + Carbon monoxide + 3 Water; EC 1.14.99.3; in Cytosol
17. NAD + Biliverdin => NADH + Bilirubin; EC 1.3.1.24; in Cytosol
18. Bilirubin + Uridine diphosphate glucuronic acid => Uridine 5'-diphosphate + Bilirubin diglucuronide; EC 2.4.1.17; in Cytosol
19. Bilirubin diglucuronide + Water => Alcohol + Urobilinogen; EC 3.2.1.31; in Cytosol
20. Coproporphyrinogen III => Coproporphyrin III; in Cytosol
21. Uroporphyrinogen III => Uroporphyrin III; in Cytosol
22. Hydroxymethylbilane => Uroporphyrinogen I; in Cytosol
23. Uroporphyrinogen I => 4 Carbon dioxide + Coproporphyrinogen I; EC 4.1.1.37; in Cytosol
24. Coproporphyrinogen I => Coproporphyrin I; in Cytosol
25. Uroporphyrinogen I => Uroporphyrin I; in Cytosol

Linked pathways:
Glycine and Serine Metabolism (SMP0000004) via Glycine

Proteins:
Protoporphyrinogen oxidase (HEM14, P40012)

Metabolites:
5-Aminolevulinic acid; A; AH2; Alcohol; Ammonia; Bilirubin; Bilirubin diglucuronide; Biliverdin; Carbon dioxide; Carbon monoxide; Coproporphyrin I; Coproporphyrin III; Coproporphyrinogen I; Coproporphyrinogen III; Farnesyl pyrophosphate; Fe2+; Fe3+; Glycine; Heme; Heme A; Heme O; Hydrogen; Hydrogen peroxide; Hydroxymethylbilane; NAD; NADH; Oxygen; Porphobilinogen; Protoporphyrin IX; Protoporphyrinogen IX; Succinyl-CoA; Uridine 5'-diphosphate; Uridine diphosphate glucuronic acid; Urobilinogen; Uroporphyrin I; Uroporphyrin III; Uroporphyrinogen I; Uroporphyrinogen III; Water

References:
PMID 23231351, PMID 8621563, PMID 9169868, PMID 24374639

Pathway: Porphyrin Metabolism (SMP0002363, PW002462)